MAK3 (SGD:S000006255)
Organism: Saccharomyces cerevisiae S288C
Type: Gene Ontology causal activity model

Annotated activities:
- MAK3 acts in regulation of protein localization [mutant phenotype: PMID 15077114]
- MAK3 acts in regulation of protein localization (input GRH1) [mutant phenotype: PMID 17261844]
- MAK3 acts in N-terminal protein amino acid acetylation [mutant phenotype: PMID 11274203]
- MAK3 has protein-N-terminal amino-acid acetyltransferase activity [mutant phenotype: PMID 11274203]
Other statements:
- MAK3 (part of NatC complex) [direct assay: PMID 10504710]